A biochemical reaction

Equation:
[Xanthine dehydrogenase] + Glutathione disulfide <=> [Xanthine oxidase] + 2 Glutathione

Compounds:
* Glutathione (C00051, C10H17N3O6S)
* Glutathione disulfide (C00127, C20H32N6O12S2)
* [Xanthine oxidase] (C02756)
* [Xanthine dehydrogenase] (C03544)

Substrate-product pairs:
* Glutathione / Glutathione disulfide (RC00011)

Pathways:
* Glutathione metabolism (map00480)
* Metabolic pathways (map01100)

Name of this reaction: [xanthine-dehydrogenase]:glutathione-disulfide S-oxidoreductase
KEGG reaction R04039

Enzymes:
* enzyme-thiol transhydrogenase (glutathione-disulfide) (EC 1.8.4.7)
